MIBiG BGC0000661: geosmin

Organism: Nostoc punctiforme PCC 73102 (NCBI taxon 63737)
Biosynthetic class: terpene, Sesquiterpene (synthases Npun_R2756)
Locus: CP001037.1, positions 3414766-3420177. Evidence linking the locus to the compound: Enzymatic assays
Annotation: completeness complete, quality questionable.

Compounds
geosmin: C12H22O, 182.1671 Da; SMILES C[C@@H]1CCC[C@]2(C)CCCC[C@@]12O; database ids npatlas:NPA09715, pubchem:29746

Genes, in cluster order
Npun_R2754 (ACC81291.1; 469 aa, - strand): cyclic nucleotide-binding protein. role: regulation
Npun_R2755 (ACC81292.1; 469 aa, - strand): cyclic nucleotide-binding protein. role: regulation
Npun_R2756 (ACC81293.1; 753 aa, - strand): Geosmin synthase. role: scaffold biosynthesis (shown by activity assay); domains Terpene_synth_C; EC 4.2.3.7

References: PMID 19031897